CLK2 (CDC like kinase 2)
Homo sapiens, PhosphoSitePlus kinase-substrate dataset

Notation: residue and position, then seven residues on each side, with modifiable residues in lower case

Substrates (2):
- PAGE4 (PAGE family member 4): S7 _MSARVRsRsRGrGD in GAGE (in vitro); S73 MDLEKtRsERGDGsD in GAGE (in vitro); S79 RsERGDGsDVKEKtP in GAGE (in vitro); T71 QEMDLEKtRsERGDG in GAGE (in vitro); T85 GsDVKEKtPPNPKHA in GAGE (in vitro); T94 PNPKHAKtKEAGDGQ in GAGE (in vitro); T51 PGQEREGtPPIEERK in GAGE (in vitro); S9 SARVRsRsRGrGDGQ in GAGE (in vitro)
- PTPN1 (protein tyrosine phosphatase non-receptor type 1): S243 DKRkDPssVDIkKVL in Y_phosphatase (in vitro); S50 RNRyRDVsPFDHsRI in Y_phosphatase (in vitro); S242 MDKRkDPssVDIkKV in Y_phosphatase (in vitro)
